2-nitrophenyl selenocyanic acid
Homo sapiens, Comparative Toxicogenomics Database, MeSH C044301

Interactions in context:
- 2-nitrophenyl selenocyanic acid inhibits the reaction [Zinc binds to XPA protein] (PMID 15265038)
